MNXR95697: D-alanine transaminase

Reaction: D-alanine (MNXM1105731) + pyridoxal 5'-phosphate (MNXM161) = pyruvate (MNXM23) + pyridoxamine 5'-phosphate (MNXM366)
Mass and charge balanced.
Compounds:
- D-alanine (MNXM1105731; chebi:57416), C3H7NO2, charge 0, SMILES C[C@@H]([NH3+])C(=O)[O-]
- pyridoxal 5'-phosphate (MNXM161; chebi:597326), C8H8NO6P, charge -2, SMILES CC1=C(O)C(C=O)=C(COP(=O)([O-])[O-])C=N1
- pyruvate (MNXM23; chebi:15361), C3H3O3, charge -1, SMILES CC(=O)C(=O)[O-]
- pyridoxamine 5'-phosphate (MNXM366; chebi:58451), C8H12N2O5P, charge -1, SMILES CC1=C(O)C(C[NH3+])=C(COP(=O)([O-])[O-])C=N1
EC numbers: 2.6.1.30 (pyridoxamine--pyruvate transaminase); 2.6.1.54 (pyridoxamine-phosphate transaminase)

The same reaction in each source database:
- BiGG ALATA_D2 (D-alanine transaminase): Pyridoxamine 5'-phosphate + Pyruvate = D-Alanine + Pyridoxal 5'-phosphate
- KEGG R01147 (pyridoxamine-5'-phosphate:2-oxoglutarate aminotransferase): Pyridoxamine phosphate + Pyruvate <=> Pyridoxal phosphate + D-Alanine
- MetaCyc RXN0-5240: D-alanine + pyridoxal 5'-phosphate <=> pyruvate + pyridoxamine 5'-phosphate
- Rhea 28562: pyridoxal 5'-phosphate + D-alanine = pyridoxamine 5'-phosphate + pyruvate
- SABIO-RK 1388: Pyruvate + Pyridoxamine phosphate = Pyridoxal phosphate + D-Alanine
- ModelSEED rxn00848 (Pyridoxamine-5'-phosphate:2-oxoglutarate aminotransferase; D-alanine transaminase; R01147): Pyruvate + Pyridoxamine phosphate = Pyridoxal phosphate + D-Alanine
- ModelSEED rxn28681 (RXN0-5240.m; D-alanine transaminase; Pyridoxamine-5'-phosphate:2-oxoglutarate aminotransferase): Pyridoxal phosphate + D-Alanine = Pyruvate + Pyridoxamine phosphate
- ModelSEED rxn33135 (RXN0-5240; D-alanine transaminase; Pyridoxamine-5'-phosphate:2-oxoglutarate aminotransferase; rxn1431_p): Pyruvate + Pyridoxamine phosphate = Pyridoxal phosphate + D-Alanine
